Organisms with evidence: Allium siculum
Source: PlantCyc 17.0

Steps:
1. homoisoalliin => (E)-but-1-en-1-SO-peroxol + 2-aminoprop-2-enoate (EC 4.4.1.4)
   enzyme: alliinase [Allium siculum], gene not recorded; evidence: PMID 20047275. Note: An enzyme preparation from Allium siculum tissues has the activity of allinase and lachrymatory factor synthase. The action of this allinase is similar to other allinases but differs in substrate specificity. It catalyzes the formation of lachrymatory (Z)-butanethial oxide from homoisoalliin.
2. (E)-but-1-en-1-SO-peroxol => (Z)-butanethial oxide (EC 5.3.99.12)
   enzyme: lachrymatory factor synthase [Allium siculum], gene not recorded; evidence: PMID 20047275. Note: An enzyme preparation from Allium siculum tissues has the activity of allinase and lachrymatory factor synthase. The action of this allinase is similar to other allinases but differs in the substrate specificity. It catalyzes the formation of lachrymatory (Z)-butanethial oxide from homoisoalliin. The Lachrymatory factor synthase acts on (E)-but-1-en-1-SO-peroxol to form (Z)-butanethial oxide.

The pathway described above is: (Z)-butanethial-S-oxide biosynthesis

Identifier: PWY-6900
Pathway class: Sulfur-Containing Secondary Compound Biosynthesis
Expected taxonomic range: Allioideae
References: PMID 21840558, 16010345, 21905712, 20047275

Summary:
General Background Plants belonging to the Allioideae family have been valued both for flavor and medicinal purposes throughout the world. The domestic Alliums (such as onion, garlic, chives and leek) contain high concentrations of organic sulfur compounds especially in their bulbs and leaves. These compounds consist mostly of S-alkyl-L-cysteine S-oxides such as alliin, (+)-trans-isoalliin, and methiin, as well as γ-glutamyl peptides (together these compounds make up over 70% of the total sulfur in garlic ). These compounds, which are found in the cytoplasm, are produced constitutively. The S-alkyl cysteine S-oxides are substrates for the alliinase enzymes (EC 4.4.1.4, alliin lyase), which convert them to S-alkylsulfenates. However, the enzymes are kept in vacuoles, and are thus sequestered from their substrates [PMID 19463015]. Only when the tissue is injured, the alliinase enzymes are released from the vaculoes and interact with their substrates, producing S-alkylsulfenates. [PMID 16010345]. Once formed, S-alkylsulfenates are very active and tend to condense spontaneously, forming thiosulfinates [PMID 21905712]. Depending on the Allium species, and under differing conditions, the thiosulfinates can decompose to form additional sulfur constituents including diallyl, methyl allyl, and diethyl mono-, di-, tri-, tetra-, penta-, and hexasulfides, vinyldithiins, and (E)- and (Z)-ajoene [PMID 16010345]. In some species, dedicated enzymes commonly known as "lachrymatory-factor synthases" act on the S-alkylsulfenates rapidly, before they condense, producing volatile compounds that cause the eyes of animals to tear (lachrymatory factors) - a further defense mechanism against herbivory. About This Pathway Allium siculum (Sicilian honey lily) is an attractive ornamental bulbous plant native to Asia Minor, southern France, and Sicily. The skunky odor released when Allium siculum plants are cut makes the plant resistant to herbivory by deer. Allium siculum was shown to contain several S-alkyl-L-cysteine S-oxides, including butiin and homoisoalliin, compounds with a four-carbon side-chain that have not been reported from any other species [PMID 20047275]. The alliinase enzyme converts butiin and homoisoalliin into butanoylsulfenate and (E)-1-butenesulfenate. While the former forms butyl thiosulfinates spontaneously, (E)-1-butenesulfenate is converted into (Z)-butanethial S-oxide, a sulfine with lachrymatory properties (this is only the 4th naturally-occurring sulfine to be reported) [PMID 20047275]. Although the mechanism was not studied in detail, it is assumed that (Z)-butanethial S-oxide is produced by a concerted action of both a C-S lyase (alliinase) and a lachrymatory-factor synthase (see propanethial S-oxide biosynthesis).
